Complex: Kinetochore KNL1 complex
Organism: Homo sapiens
Complex Portal accession: CPX-5644
Also called: Spc105 complex homologue

Required for normal chromosome alignment and segregation and for kinetochore formation during mitosis and for proper kinetochore microtubule attachments. Binds, at its outer end, to kinetochore microtubule and, at its inner end, to the MIS12 complex (CPX-5643). KNL1, MIS12 and NCD80 (CPX-550) form the KMN protein network.

Gene Ontology: kinetochore (GO:0000776)

Components:
ZWINT (Outer kinetochore KNL1 complex subunit ZWINT, UniProt O95229)
KNL1 (Outer kinetochore KNL1 complex subunit KNL1, UniProt Q8NG31)

Evidence: biological system reconstruction evidence based on inference from background scientific knowledge used in manual assertion (ECO:0005547)
References: PMID 21633384, PMID 23418356